Protein: Gad2 (glutamate decarboxylase 2)
Species: Rattus norvegicus
Database: PhosphoSitePlus regulatory sites
Protein type: Amino Acid Metabolism - alanine, aspartate and glutamate; Carbohydrate Metabolism - butanoate; EC 4.1.1.15; Lyase; Other Amino Acids Metabolism - beta-alanine; Other Amino Acids Metabolism - taurine and hypotaurine
UniProt: Q05683

Modified sites with a known effect (1):
- T95 phosphorylation: NYALLHAtDLLPACE | function: activity, induced | PMID 26780456
